Possible Homo sapiens genes, matched automatically to the figure's text: DBF4, MAPK3, ARAF, MAML3, SAG, RARA, MAP3K5, RAF1, RARB, RARG, BRAF, MAPK1, TFAP2A, MAP2K2, MAP2K1, ADM2, MAPK10, MDM2

Caption: Possible role of GPCR oligomerization in arrestin-mediated signaling. Receptor-bound arrestins were shown to recruit >20 different trafficking and signaling proteins to the complex [,]. (a) A comparison of the size of the receptor, arrestin and arrestin interaction partners suggests that a unitary arrestin–receptor complex cannot bind more than four to six proteins at the same time []. Arrestin-mediated scaffolding of each MAP kinase pathway (c-Raf-1→MEK1→ERK1/2 or ASK1→MKK4→JNK3) requires simultaneous recruitment of three proteins, where members of the same cascade must be close enough and correctly oriented relative to each other to make these complexes productive. For example, ASK1 in the left complex and one JNK3 in the right complex cannot participate in signaling because their necessary additional partners are absent. (b) It is tempting to speculate that receptor oligomers (a dimer is shown for simplicity), with each receptor bound to its own arrestin [], increase the size of the scaffolding surface, thereby making the assembly of productive complexes more likely. For example, three complete MAP kinase cascades are assembled here, as opposed to only two on a pair of separate arrestin–receptor complexes shown in (a). Multi-arrestin scaffolds may also ensure ‘economies of scale’: for example, one molecule of E3 ubiquitin ligase Mdm2 might ubiquitinate both arrestins in the complex, saving room for additional partners. (c) Internalization can serve as an alternative mechanism yielding a similar increase in the scaffolding surface. Receptor binding induces the release of the arrestin C tail, which carries clathrin and AP-2-binding sites (shown as blue boxes on the arrestin C tail). Arrestin-mediated GPCR recruitment to the coated pit may create evenly spaced arrays of many arrestin–receptor complexes reproducing spatial organization of the clathrin coat. These multicomplex assemblies might be large enough to recruit the components of both MAP kinase cascades along with other signaling molecules. Finally, mechanisms illustrated in (b) and (c) are not mutually exclusive: arrestin-mediated receptor organization in the coated pit may work together with receptor oligomerization to enable efficient arrestin-mediated signaling. Abbreviations: CL, clathrin; AP-2, clathrin adaptor AP-2 (also termed adaptin2).
Paper: GPCR monomers and oligomers: it takes all kinds. Vsevolod V. Gurevich, et al. Trends Neurosci. ;31(2):74-81. PMC2366802, Figure 3
Pathway figure: Possible role of GPCR oligomerization in arrestin-mediated signaling
